Pathway figure: Antidiabetic Drugs in the Treatment of Alzheimer’s Disease
Paper: Antidiabetic Drugs in the Treatment of Alzheimer’s Disease. Michalis Michailidis, et al. Int J Mol Sci. 2022 May;23(9):4641. PMC9102472, F7

Caption: Incretins’ mechanism and signaling in the b-cells of pancreas. Incretins induce the cAMP signaling pathway through G protein-coupled receptors. The cAMP signaling is divided into two different Protein Kinase A pathways: the dependent mechanism activates the exocytosis of insulin, while the independent regulates the amount of insulin granules that prepared for exocytosis.
